Relations of Homo sapiens ST18 in Comparative Toxicogenomics Database, through Pathway Commons

ST18 is affected by 4,4'-sulfonyldiphenol [PMID 31601247]; N(alpha)-methyl-L-tryptophan [PMID 31054353]; N-Nitrosopyrrolidine [PMID 32234424]; O-methyleugenol [PMID 32234424]; aflatoxin B1 [PMID 30157460]; benzo[a]pyrene [PMID 27901495, 30157460, 32234424]; benzo[e]pyrene [PMID 30157460]; bisphenol A [PMID 31601247]; cadmium sulfate [PMID 12064557]; cytarabine [PMID 21198554]; kojic acid [PMID 16595896]; methapyrilene [PMID 30157460]; sodium arsenite [PMID 21925251, 28589171]; testosterone [PMID 33359661]; valproic acid [PMID 23179753].